IGLV3-21: pathway-derived functional interactions
Reactome functional interaction network. Organism: Homo sapiens.

- IGLV3-21 acts on [catalysis, same complex, shared input] VAV2, VAV3.
- IGLV3-21 acts on [catalysis] C2, C4A, C4B, GAB2, GRAP2, ITK, LAT, LAT2, LCP2, PRKCQ, RAC1, SHC1, TEC.
- IGLV3-21 acts on and is acted on by [activation, catalysis, same complex, shared input] C1QA, C1QB, C1QC.
- IGLV3-21 acts on and is acted on by [catalysis, same complex, shared input] BLNK, BTK, CD247, CD3G, CD79A, CD79B, FCGR1A, FCGR2A, FCGR3A, GRB2, IGHD, IGHG1, IGHG2, IGHG3, IGHG4, IGHM, IGHV, IGHV1-2, IGHV1-46, IGHV1-69, IGHV2-5, IGHV2-70, IGHV3-11, IGHV3-13, IGHV3-23, IGHV3-30, IGHV3-33, IGHV3-48, IGHV3-53, IGHV3-7, IGHV3-9, IGHV4-34, IGHV4-39, IGHV4-59, IGHV7-81, IGLC1, IGLC2, IGLC3, IGLC6, IGLC7, NCK1, PLCG1, PLCG2, SH3KBP1, SOS1, VAV1.
- IGLV3-21 acts on and is acted on by [catalysis, shared input] IGKC, IGKV1-12, IGKV1-16, IGKV1-17, IGKV1-33, IGKV1-39, IGKV1-5, IGKV1D-12, IGKV1D-16, IGKV2-29, IGKV2-30, IGKV2D-28, IGKV2D-30, IGKV2D-40, IGKV3-11, IGKV3-15, IGKV3-20, IGKV3D-20, IGKV4-1, IGKV5-2, IGLV, IGLV1-40, IGLV1-44, IGLV1-47, IGLV1-51, IGLV2-11, IGLV2-14, IGLV2-23, IGLV2-8, IGLV3-1, IGLV3-19, IGLV3-25, IGLV3-27, IGLV6-57, IGLV7-43, V1-11, V1-13, V1-16, V1-20, V1-3, V1-5, V1-7, V1-9, V2-11, V2-15, V2-17, V2-19, V2-8, V3-2, V3-3, V3-4, V4-1, V4-2, V4-6, V5-1, V5-4, V5-6.
- IGLV3-21 inhibits (-) and is acted on by [catalysis, inhibition, same complex] LYN.
- IGLV3-21 inhibits (-) and is acted on by [catalysis, inhibition] BLK, FYN.
- IGLV3-21 is acted on by [activation] CRP.
- IGLV3-21 is acted on by [catalysis, inhibition, same complex, shared input] SYK.
- IGLV3-21 is acted on by [catalysis] FGR, HCK, SRC, YES1.
- IGLV3-21 is functionally linked, without direction, to [same complex, same reaction, shared input] CD22, PTPN6.
- IGLV3-21 is functionally linked, without direction, to [same complex, shared input] CRK, DOCK1, ELMO1, ELMO2, FCAMR, FCER1A, FCER1G, FCGR2B, MS4A2, PIK3CA, PIK3CB, PIK3R1, PIK3R2, SERPING1.
- IGLV3-21 is functionally linked, without direction, to [same complex] AMBP, C1R, C1S, IGHA1, IGHA2, IGHE, JCHAIN.
- IGLV3-21 is functionally linked, without direction, to [shared input] ACTR2, ACTR3, ARPC1A, ARPC1B, ARPC2, ARPC3, ARPC4, ARPC5, MYH2, MYO1C.